9-peroxy-5Z,7E,11Z,14Z-eicosatetraenoate (Homo sapiens): relations recorded in Recon X
Pathway Commons derived these pairs by rule from the database's reactions. Any PMIDs belong to those reactions, and may not test the pair.

9-peroxy-5Z,7E,11Z,14Z-eicosatetraenoate is produced from arachidonate [PMID 2123555]; superoxide [PMID 2123555].
9-peroxy-5Z,7E,11Z,14Z-eicosatetraenoate is used to produce arachidonate [PMID 2123555]; monodehydro-L-ascorbate(1-) [PMID 2123555]; superoxide [PMID 2123555].
9-peroxy-5Z,7E,11Z,14Z-eicosatetraenoate reacts with L-ascorbate [PMID 2123555].